Organism: Prochlorococcus marinus (strain MIT 9312)

Sub-pathway: CO(2) and NH(3) from urea (urease route)
Step 1 of 1: Urease subunit gamma, gene ureA (PMT9312_0834), UniProt Q31B51, EC 3.5.1.5
  urea + 2 H2O + H(+) = hydrogencarbonate + 2 NH4(+) [RHEA:20557]
  Location: Cytoplasm
  Evidence for the pathway: by sequence model
Step 1 of 1: Urease subunit beta, gene ureB (PMT9312_0835), UniProt Q31B50, EC 3.5.1.5
  urea + 2 H2O + H(+) = hydrogencarbonate + 2 NH4(+) [RHEA:20557]
  Location: Cytoplasm
  Evidence for the pathway: by sequence model
Step 1 of 1: Urease subunit alpha, gene ureC (PMT9312_0836), UniProt Q31B49, EC 3.5.1.5
  urea + 2 H2O + H(+) = hydrogencarbonate + 2 NH4(+) [RHEA:20557]
  Cofactors: Ni cation
  Location: Cytoplasm
  Evidence for the pathway: by sequence model

Pathway: urea degradation (nitrogen metabolism) in Prochlorococcus marinus (strain MIT 9312).
